Saturated fatty acid beta oxidation (mitochondrion) (Dmel)
GO-CAM causal activity model. Organism: Drosophila melanogaster.
beta-oxidation cycle some enzyme are FA chain length specific chain with even carbon number produces 2 acetyl-CoA in the last cycle chain with odd carbon number produces 1 acetyl-CoA and propionate-CoA

Activities:
1. acetyl-CoA C-acyltransferase activity, enabled by Mtpbeta [sequence similarity: GO_REF:0000024]
   3-oxoacyl-CoA(4-) (located in mitochondrial matrix) => 3-substituted propionyl-CoA(4-) (located in mitochondrial matrix) + acetyl-CoA(4-) (located in mitochondrial matrix) [GO_REF:0000024]
   occurs in: mitochondrion [PMID 19317464]
   part of: fatty acid beta-oxidation [PMID 22342726]

2. acetyl-CoA C-acyltransferase activity, enabled by Acaa [sequence similarity: GO_REF:0000024]
   3-oxoacyl-CoA(4-) (located in mitochondrial matrix) => 3-substituted propionyl-CoA(4-) (located in mitochondrial matrix) + acetyl-CoA(4-) (located in mitochondrial matrix) [GO_REF:0000024]
   occurs in: mitochondrial matrix [GO_REF:0000024]
   part of: fatty acid beta-oxidation [GO_REF:0000024]

3. acetyl-CoA C-acyltransferase activity, enabled by Acat1 [sequence similarity: GO_REF:0000024]
   3-oxoacyl-CoA(4-) (located in mitochondrial matrix) => 3-substituted propionyl-CoA(4-) (located in mitochondrial matrix) + acetyl-CoA(4-) (located in mitochondrial matrix) [GO_REF:0000024]
   occurs in: mitochondrial matrix [PMID 19317464]
   part of: fatty acid beta-oxidation [GO_REF:0000024]

4. short-chain fatty acyl-CoA dehydrogenase activity, enabled by Arc42 [sequence similarity: GO_REF:0000024]
   3-substituted propionyl-CoA(4-) (located in mitochondrial matrix) => 2,3-trans-enoyl CoA(4-) (located in mitochondrial matrix) [GO_REF:0000024]
   occurs in: mitochondrial matrix [GO_REF:0000024]
   part of: fatty acid beta-oxidation using acyl-CoA dehydrogenase [PMID 40519079]

5. medium-chain fatty acyl-CoA dehydrogenase activity, enabled by Mcad [mutant phenotype: PMID 29563254]
   3-substituted propionyl-CoA(4-) (located in mitochondrial matrix) => 2,3-trans-enoyl CoA(4-) (located in mitochondrial matrix) [PMID 29563254]
   occurs in: mitochondrial matrix [PMID 29563254]
   part of: fatty acid beta-oxidation using acyl-CoA dehydrogenase [PMID 29563254]

6. long-chain fatty acyl-CoA dehydrogenase activity, enabled by Egm [sequence similarity: GO_REF:0000024]
   3-substituted propionyl-CoA(4-) (located in mitochondrial matrix) => 2,3-trans-enoyl CoA(4-) (located in mitochondrial matrix) [GO_REF:0000024]
   occurs in: mitochondrial matrix [PMID 26362788]
   part of: fatty acid beta-oxidation using acyl-CoA dehydrogenase [PMID 16434470]

7. medium-chain fatty acyl-CoA dehydrogenase activity, enabled by Egm [sequence similarity: GO_REF:0000024]
   3-substituted propionyl-CoA(4-) (located in mitochondrial matrix) => 2,3-trans-enoyl CoA(4-) (located in mitochondrial matrix) [GO_REF:0000024]
   occurs in: mitochondrial matrix [PMID 26362788]
   part of: fatty acid beta-oxidation using acyl-CoA dehydrogenase [PMID 16434470]

8. long-chain fatty acyl-CoA dehydrogenase activity, enabled by Acadvl [sequence similarity: GO_REF:0000024]
   3-substituted propionyl-CoA(4-) (located in mitochondrial matrix) => 2,3-trans-enoyl CoA(4-) (located in mitochondrial matrix) [GO_REF:0000024]
   occurs in: mitochondrion [GO_REF:0000024]
   part of: fatty acid beta-oxidation using acyl-CoA dehydrogenase [GO_REF:0000024]

9. enoyl-CoA hydratase activity, enabled by Echs1 [sequence similarity: GO_REF:0000024]
   2,3-trans-enoyl CoA(4-) (located in mitochondrial matrix) => (S)-3-hydroxyacyl-CoA(4-) (located in mitochondrial matrix) [GO_REF:0000024]
   occurs in: mitochondrion [PMID 40056416]
   part of: fatty acid beta-oxidation [GO_REF:0000024]

10. enoyl-CoA hydratase activity, enabled by Mtpalpha [sequence similarity: GO_REF:0000024]
   2,3-trans-enoyl CoA(4-) (located in mitochondrial matrix) => (S)-3-hydroxyacyl-CoA(4-) (located in mitochondrial matrix) [GO_REF:0000024]
   occurs in: mitochondrion [PMID 16212416]
   part of: fatty acid beta-oxidation [PMID 22342726]

11. (3S)-3-hydroxyacyl-CoA dehydrogenase (NAD+) activity, enabled by Mtpalpha [sequence similarity: GO_REF:0000024]
   (S)-3-hydroxyacyl-CoA(4-) (located in mitochondrial matrix) => 3-oxoacyl-CoA(4-) (located in mitochondrial matrix) [GO_REF:0000024]
   occurs in: mitochondrion [PMID 16212416]
   part of: fatty acid beta-oxidation [PMID 22342726]

Gene products: Acaa, Acadvl, Acat1, Arc42, Echs1, Egm, Mcad, Mtpalpha, Mtpbeta